NUMB
Organism: Homo sapiens
Identifier: P49757
Protein name: Protein numb homolog

Regulation collected from pathway and interaction resources:
1. MDM2 (E3 ubiquitin-protein ligase Mdm2) inhibits NUMB [BioGRID, DIP, HINT, HPRD, IntAct, Lit-BM-17, SIGNOR; PMID 22337874, 31451549, 18172499, 12646252, 16678796, 29269425, 9632782, 23252402, 27106262, 28223335]
2. LNX1 (E3 ubiquitin-protein ligase LNX) inhibits NUMB [BioGRID, ELM, HINT, HPRD, SIGNOR, SPIKE; PMID 16002321, 9535908, 9846878, 11782429, 14990566, 16713569]
3. LNX2 (Ligand of Numb protein X 2) inhibits NUMB [HINT, HPRD, Lit-BM-17, SIGNOR; PMID 26451611, 11782429, 11922143, 25814554, 32714586]
4. PRKCZ (Protein kinase C zeta type) acts on NUMB [HPRD, HPRD-phos, IntAct, PhosphoSite, SPIKE, Wang, iPTMnet, phosphoELM; PMID 17203073, 18767875, 21775625]
5. SIAH1 (E3 ubiquitin-protein ligase SIAH1) inhibits NUMB [HINT, HPRD, SIGNOR, SPIKE; PMID 11752454, 16713569]
6. AAK1 (AP2-associated protein kinase 1) activates NUMB [PhosphoSite, SIGNOR, iPTMnet, phosphoELM; PMID 18657069]
7. CAMK1 (Calcium/calmodulin-dependent protein kinase type 1) inhibits NUMB [SIGNOR, iPTMnet; PMID 17022975]
8. CDK5 (Cyclin-dependent kinase 5) acts on NUMB [REACH, RLIMS-P, iPTMnet; PMID 25403733]
9. EGFR (Epidermal growth factor receptor) acts on NUMB [DOMINO, PhosphoPoint, SPIKE; PMID 16273093]
10. MSI1 (RNA-binding protein Musashi homolog 1) inhibits NUMB [SIGNOR; PMID 20477901]
11. MYC (Myc proto-oncogene protein) inhibits NUMB [SPIKE; PMID 17093053]
12. PRKCI (Protein kinase C iota type) inhibits NUMB [PhosphoSite, SIGNOR, Wang; PMID 17609107]
13. SLC30A9 (Proton-coupled zinc antiporter SLC30A9, mitochondrial) inhibits NUMB [SIGNOR; PMID 11782429]
14. Signalling regulators without a cited paper, each activates NUMB: SRC [Wang]
15. AR (Androgen receptor) regulates transcription of NUMB [HOCOMOCO, HTRIdb, ReMap, DoRothEA confidence C; PMID 20610535]
16. SATB1 (DNA-binding protein SATB1) represses transcription of NUMB [ExTRI, SIGNOR; PMID 23563689]
17. hsa-miR-146;hsa-miR-146a targets the mRNA of NUMB [miRTarBase; PMID 24092752]
18. hsa-miR-146b-5p targets the mRNA of NUMB [miRTarBase; PMID 32346414]
19. hsa-miR-222-5p targets the mRNA of NUMB [miRTarBase; PMID 37566749]
20. hsa-miR-34a targets the mRNA of NUMB [miRTarBase; PMID 26849305]
21. Phosphorylation at Ser7 by PRKCZ [HPRD, KEA, PhosphoSite; PMID 17203073]; PRKCI [PhosphoSite]
22. Phosphorylation at Thr102 by AAK1 [PhosphoSite, SIGNOR, phosphoELM; PMID 18657069]
23. Phosphorylation at Ser265 by PRKCZ [PhosphoSite]
24. Phosphorylation at Ser276 by CAMK1 [PhosphoSite, SIGNOR; PMID 17022975]; PRKCI [PhosphoSite]; CAMK4 [PhosphoSite]
25. Phosphorylation at Ser284 by PRKCZ [PhosphoSite]
26. Phosphorylation at Ser295 by PRKCZ [HPRD, KEA, PhosphoSite, phosphoELM; PMID 17203073, 18767875]; PRKCI [PhosphoSite]
27. Binding partners, no direction known: AP2A1 [HINT, HPRD, SPIKE; PMID 12942088, 23211419, 17203073]; EPS15 [DOMINO, HINT, HPRD, IntAct, LMPID, SPIKE; PMID 9303539, 23211419, 37219487]; NUMB [HINT, NetPath; PMID 29269425, 12682059]; SELP [ELM, LMPID; PMID 19138666]

Intercellular roles and location: intracellular, plasma membrane
NetPath pathways: Notch
SignaLink pathways: Notch